Proposed mechanisms of anaesthetic-induced neurodegeneration in the newborn involving the intrinsic and extrinsic apoptotic cell death pathways
Impact of anaesthetics and surgery on neurodevelopment: an update. R. D. Sanders, et al. Br J Anaesth. 2013 Jun;110(Suppl 1):i53-i72. PMC3667344, Fig 1

Proposed mechanisms of anaesthetic-induced neurodegeneration in the newborn involving the intrinsic and extrinsic apoptotic cell death pathways. Suppression of synaptic signalling is proposed to attenuate neurotrophic survival signals leading to activation of the intrinsic apoptotic cascade. This involves mobilization of the pro-apopotic protein Bax, which in turn induces cytochrome c (Cyto. C) release from mitochondria, activation of caspase-9, and subsequent induction of caspase 3 cleavage to provoke apoptosis. Anti-apoptotic effectors such as Bcl oppose this pathway. The extrinsic pathway is stimulated by ligands binding to death receptors located on the cell membrane that cause caspase 8 activation, which then cleaves and activates caspase 3. These ligands include cytokines such as TNF-α.

Automatic matches of the figure's words to Homo sapiens gene names (unchecked): CASP6, CASP3, CASP4, CASP14, CASP2, CASP1, CASP7, CASP8, CASP5, CASP12, BAX, CASP10, CASP9
